Organism: Salinispora arenicola (strain CNS-205)

Sub-pathway: deamido-NAD(+) from nicotinate D-ribonucleotide
Step 1 of 1: Probable nicotinate-nucleotide adenylyltransferase, gene nadD (Sare_3854), UniProt A8M0Y6, EC 2.7.7.18
  nicotinate beta-D-ribonucleotide + ATP + H(+) = deamido-NAD(+) + diphosphate [RHEA:22860]
  Function: Catalyzes the reversible adenylation of nicotinate mononucleotide (NaMN) to nicotinic acid adenine dinucleotide (NaAD).
  Evidence for the pathway: by sequence model

Sub-pathway: quinolinate from L-kynurenine
Step 1 of 3: Kynurenine 3-monooxygenase, gene kmo (Sare_4893), UniProt A8LVF4, EC 1.14.13.9
  L-kynurenine + NADPH + O2 + H(+) = 3-hydroxy-L-kynurenine + NADP(+) + H2O [RHEA:20545]
  Cofactors: FAD
  Function: Catalyzes the hydroxylation of L-kynurenine (L-Kyn) to form 3-hydroxy-L-kynurenine (L-3OHKyn). Required for synthesis of quinolinic acid.
  Evidence for the pathway: by sequence model

Pathway: NAD(+) biosynthesis (cofactor biosynthesis) in Salinispora arenicola (strain CNS-205).
